Curated chemical-gene interactions, Comparative Toxicogenomics Database (part 2 of 2)
Organism: Rattus norvegicus

- [the compound affects glutathione metabolic process] which results in decreased abundance of Glutathione, in Heart (PMID 34227456)
- Hesperidin inhibits the reaction [[[Sodium Fluoride results in increased abundance of the compound] which affects glutathione metabolic process] which results in decreased abundance of Glutathione], in Brain (PMID 32627286)
- royal jelly inhibits the reaction [[the compound affects glutathione metabolic process] which results in decreased abundance of Glutathione], in Heart (PMID 34227456)
- [Sodium Fluoride results in increased abundance of the compound] which affects glutathione metabolic process, in Brain (PMID 32627286)
- [[Sodium Fluoride results in increased abundance of the compound] which affects glutathione metabolic process] which results in decreased abundance of Glutathione, in Brain (PMID 32627286)
- Diethylnitrosamine promotes the reaction [[Sodium Fluoride results in increased abundance of the compound] which results in decreased glutathione peroxidase activity], in Liver (PMID 30920066)
- Diethylnitrosamine promotes the reaction [[Sodium Fluoride results in increased abundance of the compound] which results in decreased glutathione peroxidase activity], in Kidney (PMID 30920066)
- the compound results in decreased glutathione peroxidase activity, in Myocardium (PMID 29800585)
- the compound results in decreased glutathione peroxidase activity, in Testis (PMID 33641618)
- [Sodium Fluoride results in increased abundance of the compound] promotes the reaction [Diethylnitrosamine results in decreased glutathione peroxidase activity], in Liver (PMID 30920066)
- [Sodium Fluoride results in increased abundance of the compound] promotes the reaction [Diethylnitrosamine results in decreased glutathione peroxidase activity], in Kidney (PMID 30920066)
- [Sodium Fluoride results in increased abundance of the compound] which results in decreased glutathione peroxidase activity, in Liver (PMID 30920066)
- [Sodium Fluoride results in increased abundance of the compound] which results in decreased glutathione peroxidase activity, in Kidney (PMID 30920066)
- Diethylnitrosamine promotes the reaction [[Sodium Fluoride results in increased abundance of the compound] which results in decreased glutathione transferase activity], in Liver (PMID 30920066)
- the compound results in decreased glutathione transferase activity, in Testis (PMID 33641618)
- [Sodium Fluoride results in increased abundance of the compound] promotes the reaction [Diethylnitrosamine results in decreased glutathione transferase activity], in Liver (PMID 30920066)
- [Sodium Fluoride results in increased abundance of the compound] promotes the reaction [Diethylnitrosamine results in decreased glutathione transferase activity], in Kidney (PMID 30920066)
- [Sodium Fluoride results in increased abundance of the compound] which results in decreased glutathione transferase activity, in Liver (PMID 30920066)
- [Sodium Fluoride results in increased abundance of the compound] which results in decreased glutathione transferase activity, in Kidney (PMID 30920066)
- [[sodium arsenite results in increased abundance of Arsenic] co-treated with [Sodium Fluoride results in increased abundance of the compound]] affects gravitaxis (PMID 33609566)
- the compound results in increased hydrogen peroxide biosynthetic process, in Brain (PMID 25417050)
- Diethylnitrosamine promotes the reaction [[Sodium Fluoride results in increased abundance of the compound] which results in increased lactate dehydrogenase activity], in Serum (PMID 30920066)
- [Sodium Fluoride results in increased abundance of the compound] which results in increased lactate dehydrogenase activity, in Serum (PMID 30920066)
- Diethylnitrosamine promotes the reaction [[Sodium Fluoride results in increased abundance of the compound] which results in increased L-aspartate:2-oxoglutarate aminotransferase activity], in Serum (PMID 30920066)
- [[sodium arsenite results in increased abundance of Arsenic] co-treated with [Sodium Fluoride results in increased abundance of the compound]] affects L-aspartate:2-oxoglutarate aminotransferase activity, in Corpus Striatum (PMID 33609566)
- [Sodium Fluoride results in increased abundance of the compound] promotes the reaction [Diethylnitrosamine results in increased L-aspartate:2-oxoglutarate aminotransferase activity], in Serum (PMID 30920066)
- [Sodium Fluoride results in increased abundance of the compound] which results in increased L-aspartate:2-oxoglutarate aminotransferase activity, in Serum (PMID 30920066)
- [bisphenol A diglycidyl ether co-treated with Hesperidin] inhibits the reaction [[[Sodium Fluoride results in increased abundance of the compound] which affects lipid catabolic process] which results in increased abundance of Malondialdehyde], in Plasma (PMID 32627286)
- Diethylnitrosamine promotes the reaction [[Sodium Fluoride results in increased abundance of the compound] which results in increased lipid catabolic process], in Liver (PMID 30920066)
- Diethylnitrosamine promotes the reaction [[Sodium Fluoride results in increased abundance of the compound] which results in increased lipid catabolic process], in Kidney (PMID 30920066)
- the compound results in increased lipid catabolic process, in Serum (PMID 29800585)
- Hesperidin inhibits the reaction [[[Sodium Fluoride results in increased abundance of the compound] which affects lipid catabolic process] which results in increased abundance of Malondialdehyde], in Brain (PMID 32627286)
- [Sodium Fluoride results in increased abundance of the compound] promotes the reaction [Diethylnitrosamine results in increased lipid catabolic process], in Liver (PMID 30920066)
- [Sodium Fluoride results in increased abundance of the compound] promotes the reaction [Diethylnitrosamine results in increased lipid catabolic process], in Kidney (PMID 30920066)
- [Sodium Fluoride results in increased abundance of the compound] which affects lipid catabolic process, in Brain (PMID 32627286)
- [Sodium Fluoride results in increased abundance of the compound] which affects lipid catabolic process, in Plasma (PMID 32627286)
- [[Sodium Fluoride results in increased abundance of the compound] which affects lipid catabolic process] which results in increased abundance of Malondialdehyde, in Brain (PMID 32627286)
- [[Sodium Fluoride results in increased abundance of the compound] which affects lipid catabolic process] which results in increased abundance of Malondialdehyde, in Plasma (PMID 32627286)
- [Sodium Fluoride results in increased abundance of the compound] which results in increased lipid catabolic process, in Liver (PMID 30920066)
- [Sodium Fluoride results in increased abundance of the compound] which results in increased lipid catabolic process, in Kidney (PMID 30920066)
- the compound results in increased lipid oxidation, in Kidney (PMID 24958380)
- [the compound results in increased lipid oxidation] which results in increased abundance of Malondialdehyde, in Kidney (PMID 24958380)
- [[sodium arsenite results in increased abundance of Arsenic] co-treated with [Sodium Fluoride results in increased abundance of the compound]] affects locomotory exploration behavior (PMID 33609566)
- Berberine inhibits the reaction [[Cadmium co-treated with Aluminum co-treated with the compound] results in decreased memory] (PMID 29170048)
- [bisphenol A diglycidyl ether co-treated with Hesperidin] inhibits the reaction [[Sodium Fluoride results in increased abundance of the compound] which results in decreased memory] (PMID 32627286)
- [Cadmium co-treated with Aluminum co-treated with the compound] results in decreased memory (PMID 29170048)
- Hesperidin inhibits the reaction [[Sodium Fluoride results in increased abundance of the compound] which results in decreased memory] (PMID 32627286)
- [Sodium Fluoride results in increased abundance of the compound] which results in decreased memory (PMID 32627286)
- the compound results in decreased mitochondrion organization, in Spleen, Lymphocytes (PMID 28158927)
- Berberine inhibits the reaction [[Cadmium co-treated with Aluminum co-treated with the compound] results in increased monoamine oxidase activity], in Serum (PMID 29170048)
- Berberine inhibits the reaction [[Cadmium co-treated with Aluminum co-treated with the compound] results in increased monoamine oxidase activity], in Brain (PMID 29170048)
- [Cadmium co-treated with Aluminum co-treated with the compound] results in increased monoamine oxidase activity, in Serum (PMID 29170048)
- [Cadmium co-treated with Aluminum co-treated with the compound] results in increased monoamine oxidase activity, in Brain (PMID 29170048)
- Diethylnitrosamine promotes the reaction [[Sodium Fluoride results in increased abundance of the compound] which results in increased nitric oxide biosynthetic process], in Liver (PMID 30920066)
- Diethylnitrosamine promotes the reaction [[Sodium Fluoride results in increased abundance of the compound] which results in increased nitric oxide biosynthetic process], in Kidney (PMID 30920066)
- [Sodium Fluoride results in increased abundance of the compound] promotes the reaction [Diethylnitrosamine results in increased nitric oxide biosynthetic process], in Liver (PMID 30920066)
- [Sodium Fluoride results in increased abundance of the compound] promotes the reaction [Diethylnitrosamine results in increased nitric oxide biosynthetic process], in Kidney (PMID 30920066)
- [Sodium Fluoride results in increased abundance of the compound] which results in increased nitric oxide biosynthetic process, in Liver (PMID 30920066)
- [Sodium Fluoride results in increased abundance of the compound] which results in increased nitric oxide biosynthetic process, in Kidney (PMID 30920066)
- Berberine inhibits the reaction [[Cadmium co-treated with Aluminum co-treated with the compound] results in increased positive regulation of cellular response to oxidative stress], in Serum (PMID 29170048)
- Berberine inhibits the reaction [[Cadmium co-treated with Aluminum co-treated with the compound] results in increased positive regulation of cellular response to oxidative stress], in Brain (PMID 29170048)
- [Cadmium co-treated with Aluminum co-treated with the compound] results in increased positive regulation of cellular response to oxidative stress, in Serum (PMID 29170048)
- [Cadmium co-treated with Aluminum co-treated with the compound] results in increased positive regulation of cellular response to oxidative stress, in Brain (PMID 29170048)
- the compound results in increased protein oxidation, in Testis (PMID 33641618)
- [bisphenol A diglycidyl ether co-treated with Hesperidin] inhibits the reaction [[Sodium Fluoride results in increased abundance of the compound] which results in decreased psychomotor behavior] (PMID 32627286)
- Hesperidin inhibits the reaction [[Sodium Fluoride results in increased abundance of the compound] which results in decreased psychomotor behavior] (PMID 32627286)
- [Sodium Fluoride results in increased abundance of the compound] which results in decreased psychomotor behavior (PMID 32627286)
- [bisphenol A diglycidyl ether co-treated with Hesperidin] inhibits the reaction [[[Sodium Fluoride results in increased abundance of the compound] which affects reactive oxygen species metabolic process] which results in increased abundance of Reactive Oxygen Species], in Brain (PMID 32627286)
- [bisphenol A diglycidyl ether co-treated with Hesperidin] inhibits the reaction [[[Sodium Fluoride results in increased abundance of the compound] which affects reactive oxygen species metabolic process] which results in increased abundance of Reactive Oxygen Species], in Plasma (PMID 32627286)
- bisphenol A diglycidyl ether inhibits the reaction [[[Sodium Fluoride results in increased abundance of the compound] which affects reactive oxygen species metabolic process] which results in increased abundance of Reactive Oxygen Species], in Brain (PMID 32627286)
- Hesperidin inhibits the reaction [[[Sodium Fluoride results in increased abundance of the compound] which affects reactive oxygen species metabolic process] which results in increased abundance of Reactive Oxygen Species], in Brain (PMID 32627286)
- Hesperidin inhibits the reaction [[[Sodium Fluoride results in increased abundance of the compound] which affects reactive oxygen species metabolic process] which results in increased abundance of Reactive Oxygen Species], in Plasma (PMID 32627286)
- [Sodium Fluoride results in increased abundance of the compound] which affects reactive oxygen species metabolic process, in Brain (PMID 32627286)
- [Sodium Fluoride results in increased abundance of the compound] which affects reactive oxygen species metabolic process, in Plasma (PMID 32627286)
- [[Sodium Fluoride results in increased abundance of the compound] which affects reactive oxygen species metabolic process] which results in increased abundance of Reactive Oxygen Species, in Brain (PMID 32627286)
- [[Sodium Fluoride results in increased abundance of the compound] which affects reactive oxygen species metabolic process] which results in increased abundance of Reactive Oxygen Species, in Plasma (PMID 32627286)
- [[sodium arsenite results in increased abundance of Arsenic] co-treated with [Sodium Fluoride results in increased abundance of the compound]] affects righting reflex (PMID 33609566)
- the compound results in decreased spermatogenesis, in Epididymis (PMID 33641618)
- the compound results in decreased sperm motility, in Epididymis (PMID 33641618)
- Diethylnitrosamine promotes the reaction [[Sodium Fluoride results in increased abundance of the compound] which results in decreased superoxide dismutase activity], in Liver (PMID 30920066)
- the compound results in decreased superoxide dismutase activity, in Brain (PMID 25417050)
- the compound results in decreased superoxide dismutase activity, in Myocardium (PMID 29800585)
- the compound results in decreased superoxide dismutase activity, in Testis (PMID 33641618)
- [Sodium Fluoride results in increased abundance of the compound] promotes the reaction [Diethylnitrosamine results in decreased superoxide dismutase activity], in Liver (PMID 30920066)
- [Sodium Fluoride results in increased abundance of the compound] promotes the reaction [Diethylnitrosamine results in decreased superoxide dismutase activity], in Kidney (PMID 30920066)
- [Sodium Fluoride results in increased abundance of the compound] which results in decreased superoxide dismutase activity, in Liver (PMID 30920066)
- [Sodium Fluoride results in increased abundance of the compound] which results in decreased superoxide dismutase activity, in Kidney (PMID 30920066)
- the compound results in decreased T cell proliferation, in Spleen, CD4-Positive T-Lymphocytes (PMID 28158927)
- the compound results in increased T cell proliferation, in Spleen, CD8-Positive T-Lymphocytes (PMID 28158927)
- Diethylnitrosamine promotes the reaction [[Sodium Fluoride results in increased abundance of the compound] which results in increased urea cycle], in Serum (PMID 30920066)
- [Sodium Fluoride results in increased abundance of the compound] promotes the reaction [Diethylnitrosamine results in increased urea cycle], in Serum (PMID 30920066)
- [Sodium Fluoride results in increased abundance of the compound] which results in increased urea cycle, in Serum (PMID 30920066)

Compound: Fluorides (MeSH D005459)
